Pathway figure: Activity of key enzymes in the floral scent biosynthetic pathway
Paper: Metabolic, Enzymatic Activity, and Transcriptomic Analysis Reveals the Mechanism Underlying the Lack of Characteristic Floral Scent in Apricot Mei Varieties. Fei Bao, et al. Front Plant Sci. 2020;11:574982. PMC7642261, F3

Caption: The activity of key enzymes in the floral scent biosynthetic pathway. In the floral scent biosynthetic pathway, the red rectangles indicate the metabolites that were detected in intracellular pools, and the gray arrow indicates a proposed step that has not previously been described. The black-and-white graphs show the key enzyme activity levels in the different varieties. The data are presented as the mean values of three biological replicates ± SDs. Different letters indicate significant differences at the P = 0.05 level.
